# methylthioribulose-1-phosphate dehydratase
KEGG ortholog K08964
Symbol: mtnB
EC: 4.2.1.109

Reactions catalysed:
S-Methyl-5-thio-D-ribulose 1-phosphate <=> 2,3-Diketo-5-methylthiopentyl-1-phosphate + H2O (R07392)

Pathways:
Cysteine and methionine metabolism (map00270)
Metabolic pathways (map01100)

Modules:
Methionine salvage pathway (M00034)

Functional classification:
Enzymes > 4. Lyases > 4.2  Carbon-oxygen lyases > 4.2.1  Hydro-lyases > 4.2.1.109  methylthioribulose 1-phosphate dehydratase

Genes in model organisms:
Homo sapiens (human): APIP
Mus musculus (house mouse): Apip
Drosophila melanogaster (fruit fly): CG11134
Caenorhabditis elegans (nematode): ZC373.5
Saccharomyces cerevisiae (budding yeast): MDE1
Bacillus subtilis subsp. subtilis 168: mtnB
Rattus norvegicus (rat): Apip
Danio rerio (zebrafish): apip
Schizosaccharomyces pombe (fission yeast): mde1
Pseudomonas aeruginosa PAO1: PA1683

Cross-references:
COG: COG0235
GO: 0043809

References:
Pirkov I et al. A complete inventory of all enzymes in the eukaryotic methionine salvage pathway. FEBS J 275:4111-20 (2008) doi:10.1111/j.1742-4658.2008.06552.x
